Reaction: dinoflagellate luciferin + O2 = oxidized dinoflagellate luciferin + hn + H2O
Not balanced or not checked.
Compounds:
- dinoflagellate luciferin (MNXM1371759; chebi:61796), C33H39N4O6, charge -1, SMILES C=CC1=C(C)C(=O)NC1CC1=C(C)C(CC)=C(CC2=C(C)C3=C(N2)/C(=C2\[NH2+][C@H](C(=O)[O-])[C@@H](C)[C@@H]2CCC(=O)[O-])CC3=O)N1
- O2 (MNXM735438; chebi:15379), O2, charge 0, SMILES O=O
- oxidized dinoflagellate luciferin (MNXM1371781; chebi:61708), C33H36N4O7, charge -2, SMILES C=CC1=C(C)C(=O)NC1CC1=C(C)C(CC)=C(CC2=C(C)C3=C(N2)/C(=C2\N[C@H](C(=O)[O-])[C@@H](C)[C@@H]2CCC(=O)[O-])C(=O)C3=O)N1
- hn (MNXM162292; keggC:C00205)
- H2O (WATER; mnx:WATER), H2O, charge 0, SMILES [H]O[H]

The same reaction in each source database:
- KEGG: Dinoflagellate luciferin + Oxygen <=> Oxidized dinoflagellate luciferin + H2O + hn
- ModelSEED: O2 + Dinoflagellate luciferin = H2O + hn + Oxidized dinoflagellate luciferin

Names: dinoflagellate-luciferin:oxygen 13-oxidoreductase; (dinoflagellate luciferin) luciferase; Gonyaulax luciferase; R09571; dinoflagellate luciferase; dinoflagellate-luciferin:oxygen 132-oxidoreductase
EC numbers: 1.13.12.18 (dinoflagellate luciferase)
Source identifiers: KEGG R09571, ModelSEED rxn16415
MetaNetX MNXR112988
